# PRPF3
Type: protein
Organism: Homo sapiens
Identifier: O43395
Protein name: U4/U6 small nuclear ribonucleoprotein Prp3

Curated causal relations that act on it:
1. MECP2 (Methyl-CpG-binding protein 2) up-regulates the activity of PRPF3 by binding.
  Evidence (PMID 21070191; Mus musculus, brain): MeCP2 interacts directly with Prpf3 and Sdccag1 Notably, Mecp2308/Y mice, which produce a truncated form of MeCP2 and reproduce many of the classical features of RTT [43], have been shown to have multiple genes that are abnormally spliced in the brain [23]. This suggests the C-terminal portion of MeCP2, which we have identified as the putative Sdccag1 interaction domain, plays a critical role in regulating alternative splicing.
2. CSNK2A1 (Casein kinase II subunit alpha) up-regulates PRPF3 by phosphorylation at Thr494 (TEAVQDPtKVEAHVR).
  Evidence (PMID 17932117; Homo sapiens): Our findings provide new insights into the biology of hprp3p and suggest that the loss of hprp3p phosphorylation at thr494 is a key step for initiating thr494met aberrant interactions within u4/u6 snrnp complex and that these are likely linked to the rp18 phenotype.
3. PRPF19 (Pre-mRNA-processing factor 19) up-regulates the activity of PRPF3 by polyubiquitination.
  Evidence (PMID 20595234; Homo sapiens; k63): Here, we report that the spliceosomal Prp19 complex modifies Prp3, a component of the U4 snRNP, with nonproteolytic K63-linked ubiquitin chains. The K63-linked chains increase the affinity of Prp3 for the U5 snRNP component Prp8, thereby allowing for the stabilization of the U4/U6.U5 snRNP.
4. USP4 (Ubiquitin carboxyl-terminal hydrolase 4) down-regulates the activity of PRPF3 by deubiquitination.
  Evidence (PMID 20595234; Homo sapiens): Prp3 is deubiquitinated by Usp4 and its substrate targeting factor, the U4/U6 recycling protein Sart3, which likely facilitates ejection of U4 proteins from the spliceosome during maturation of its active site.